A human disease entry

The disease described above: Inherited autoinflammatory disease
KEGG disease H02599
Category: Immune system disease

Inherited autoinflammatory diseases encompass a distinct and growing clinical entity of multisystem inflammatory diseases with known genetic defects in the innate immune system. NLRC4 inflammasomopathy, Aicardi-Goutieres syndrome, ADA2 deficiency, and haploinsufficiency A20/TNFAIP3 are included.

Subgroups
* NLRC4 inflammasomopathy
* Aicardi-Goutieres syndrome
* ADA2 deficiency
* Familial Behcet-like autoinflammatory syndrome

Classification
* Human diseases in ICD-11 classification > 04 Diseases of the immune system > Autoinflammatory disorders > 4A60  Monogenic autoinflammatory syndromes

Cross-references
* ICD-11: 4A60
* OMIM: 616050 225750 615688 616744

References
* Rood JE and Behrens EM. Inherited Autoinflammatory Syndromes. Annu Rev Pathol 17:227-249 (2022) doi:10.1146/annurev-pathmechdis-030121-041528
* Glaser RL and Goldbach-Mansky R. The spectrum of monogenic autoinflammatory syndromes: understanding disease mechanisms and use of targeted therapies. Curr Allergy Asthma Rep 8:288-98 (2008) doi:10.1007/s11882-008-0047-1
* Berteau F et al. Autosomic dominant familial Behcet disease and haploinsufficiency A20: A review of the literature. Autoimmun Rev 17:809-815 (2018) doi:10.1016/j.autrev.2018.02.012
